Relations of Homo sapiens ZNF407 in Comparative Toxicogenomics Database, through Pathway Commons
Pathway Commons computed the links between genes from records about chemicals. Many just mean that two genes share a chemical or a treatment in the cited papers.

ZNF407 has its state changed by AQP7 [PMID 11972053, 32406909]; AQP9 [PMID 11972053, 19341753, 32406909]; AS3MT [PMID 28537708, 32406909]; CTSL [PMID 23968587, 32406909]; GSTO1 [PMID 16930657, 32406909]; PNP [PMID 12928150, 19248796, 32406909]; SLCO1B1 [PMID 16479312, 32406909].
ZNF407 is affected by 2-methylcholine [PMID 21179406]; Aflatoxin B2 alpha [PMID 30157460]; CGP 52608 [PMID 28238834]; FR900359 [PMID 37730182]; aflatoxin B1 [PMID 30157460]; aristolochic acid A [PMID 33212167]; arsenite(3-) [PMID 32406909]; benzo[a]pyrene [PMID 20106945, 21632981, 22316170, 30157460]; benzo[a]pyrene diol epoxide I [PMID 19150397, 20382639]; benzo[e]pyrene [PMID 30157460]; bisphenol A [PMID 31601247]; caffeine [PMID 35688186]; cisplatin [PMID 27594783]; copper(II) sulfate [PMID 19549813]; coumarin [PMID 35688186]; methapyrilene [PMID 30157460]; methotrexate [PMID 24449571]; ozone [PMID 35430440]; valproic acid [PMID 24935251, 25979313].
ZNF407 is in a complex with G3BP1; RORA.